capsule polysaccharide biosynthesis locus of Bacteroides fragilis (PUL0501)
============================================================

Experimentally studied polysaccharide utilization locus (dbCAN-PUL).
Substrate: capsule polysaccharide
Direction: biosynthesis
Organism: Bacteroides fragilis
Genome: CR626927.1, 1637343-1645091
Loci: BF1369-BF1377
Evidence: sequence homology analysis, microscopy
PMID: 20829291
CAZyme families: GT2,GT4
Paper: Twenty-eight divergent polysaccharide loci specifying within- and amongst-strain capsule diversity in three strains of Bacteroides fragilis. 20829291, Microbiology (Reading). 2010 Nov;156(Pt 11):3255-3269. doi: 10.1099/mic.0.042978-0. Epub 2010 Sep 9.

Comparison of the complete genome sequence of Bacteroides fragilis 638R, originally isolated in the USA, was made with two previously sequenced strains isolated in the UK (NCTC 9343) and Japan (YCH46). The presence of 10 loci containing genes associated with polysaccharide (PS) biosynthesis, each including a putative Wzx flippase and Wzy polymerase, was confirmed in all three strains, despite a lack of cross-reactivity between NCTC 9343 and 638R surface PS-specific antibodies by immunolabelling and microscopy. Genomic comparisons revealed an exceptional level of PS biosynthesis locus diversity. Of the 10 divergent PS-associated loci apparent in each strain, none is similar between NCTC 9343 and 638R. YCH46 shares one locus with NCTC 9343, confirmed by mAb labelling, and a second different locus with 638R, making a total of 28 divergent PS biosynthesis loci amongst the three strains. The lack of expression of the phase-variable large capsule (LC) in strain 638R, observed in NCTC 9343, is likely to be due to a point mutation that generates a stop codon within a putative initiating glycosyltransferase, necessary for the expression of the LC in NCTC 9343. Other major sequence differences were observed to arise from different numbers and variety of inserted extra-chromosomal elements, in particular prophages. Extensive horizontal gene transfer has occurred within these strains, despite the presence of a significant number of divergent DNA restriction and modification systems that act to prevent acquisition of foreign DNA. The level of amongst-strain diversity in PS biosynthesis loci is unprecedented.

Genes in order:

BF9343_1301 (wzx3), 1-117 (+): transporter, TC 2.A.66.2.10
BF9343_1302 (wcfM), 114-1208 (+)
BF9343_1303 (wcfN), 1205-2080 (+): CAZyme, GT2_Glycos_transf_2 + GT2
BF9343_1304 (wzy3), 2085-3389 (+)
BF9343_1305 (wcfO), 3400-4443 (+)
BF9343_1306 (wcfP), 4440-5576 (+): CAZyme, GT4
BF9343_1307 (wcfQ), 5573-6379 (+)
BF9343_1308 (wcfR), 6408-7631 (+)
BF9343_1309 (wcfS), 7663-7749 (+): transporter, TC 9.B.18.1.2